Isoflavones (cpd27317) in ModelSEED biochemistry

formula C15O2R10, charge 0; SMILES *c1oc2c(*)c(*)c(*)c(*)c2c(=O)c1-c1c(*)c(*)c(*)c(*)c1*

Synonyms: an isoflavone

MetaCyc Isoflavones

Formed in:
- NADP + an (R)-isoflavanone <=> NADPH + H+ + Isoflavones (rxn57281)
Consumed in:
- Isoflavones + UDP-GLUCOSE <=> UDP + Isoflavone-7-O-B-D-glucosides (rxn19947, EC 2.4.1.170)
- NADPH + O2 + H+ + Isoflavones <=> H2O + NADP + 2-Hydroxyisoflavones (rxn22186, EC 1.14.13.89)
- O2 + H+ + Reduced flavin + Isoflavones <=> H2O + Flavin + 2-Hydroxyisoflavones (rxn45822)
- UDP-glucose + Isoflavones <=> UDP + Isoflavone-7-O-B-D-glucosides (rxn46646)